# cAMP-dependent protein kinase regulator
KEGG ortholog K04739
Symbol: PRKAR

## Pathways
Insulin signaling pathway (map04910)

## Diseases
Pigmented micronodular adrenocortical disease (H00260)
Pituitary adenomas (H01102)
Cushing syndrome (H01431)
Carney complex (H01820)
Acrodysostosis (H02211)
Marbach-Schaaf neurodevelopmental syndrome (H02728)

## Genes in model organisms
Homo sapiens (human): PRKAR1A, PRKAR1B, PRKAR2A, PRKAR2B
Mus musculus (house mouse): Prkar1a, Prkar1b, Prkar2a, Prkar2b
Drosophila melanogaster (fruit fly): Pka-R2, Pka-R1
Caenorhabditis elegans (nematode): kin-2
Saccharomyces cerevisiae (budding yeast): BCY1
Rattus norvegicus (rat): Prkar2b, Prkar1b, Prkar1a, Prkar2a
Danio rerio (zebrafish): prkar2b, prkar2ab, prkar1aa, prkar1ab, prkar2aa, prkar1b
Schizosaccharomyces pombe (fission yeast): cgs1

## Cross-references
GO: 0008603

## References
Sandberg M et al. Molecular cloning, cDNA structure and deduced amino acid sequence for a type I regulatory subunit of cAMP-dependent protein kinase from human testis. Biochem Biophys Res Commun 149:939-45 (1987) PMID:3426618
